Relations of Homo sapiens FUNDC2P2 in Comparative Toxicogenomics Database, through Pathway Commons

FUNDC2P2 is affected by benzo[a]pyrene [PMID 27901495]; valproic acid [PMID 29154799].